MID1IP1: pathway-derived functional interactions
Reactome functional interaction network. Organism: Homo sapiens.

- MID1IP1 is functionally linked, without direction, to [same complex, shared input] THRSP.